Pathway analyses of direct interactions among transcripts mediated by P4 in the ovary
Transcriptional signature of progesterone-induced germinal vesicle breakdown in the fathead minnow ovary (Pimephales promelas). Natàlia Garcia-Reyero, et al. Gen Comp Endocrinol. ;192:159-169. PMC4349561, F2

Pathway analyses of direct interactions among transcripts mediated by P4 in the ovary. Also included in the figure are both the membrane-bound and the nuclear progesterone receptors to better elucidate the effects of P4 on gene expression. Red is indicative of an increase in mRNA abundance and blue is indicative of a decrease in mRNA abundance. CACNA1C, calcium channel, voltage-dependent, L type, alpha 1C subunit; CD59, CD59 molecule, complement regulatory protein; CDKN2A, cyclin-dependent kinase inhibitor 2A (melanoma, p16, inhibits CDK4); FOXA1, forkhead box A1; IQGAP1, IQ motif containing GTPase activating protein 1; MYH9, myosin, heavy chain 9, non-muscle; PAK1, p21 protein (Cdc42/Rac)-activated kinase 1; PGR, progesterone receptor; PGRMC1, progesterone receptor membrane component 1; PKM2, pyruvate kinase, muscle; SNX9, sorting nexin 9; UNC45A, unc-45 homolog A (C. elegans); SPEN, spen homolog, transcriptional regulator (Drosophila); TRAF4, TNF receptor-associated factor 4; SRC, v-src sarcoma (Schmidt-Ruppin A-2) viral oncogene homolog (avian).

Automatic matches of the figure's words to Homo sapiens gene names (unchecked): CD59, SNX9, TRAF4, PAK1, SPEN, PGR, MYH9, PGRMC1
